double-stranded RNA adenine aminohydrolase
KEGG reaction R13080

Equation
Adenine in double-stranded RNA + H2O <=> Hypoxanthine in double-stranded RNA + Ammonia

Compounds
* H2O (C00001, H2O)
* Ammonia (C00014, NH3)
* Adenine in double-stranded RNA (C22573, C10H14N5O7P(C5H8O6PR)n(C5H8O6PR)n)
* Hypoxanthine in double-stranded RNA (C22574)

Enzymes
* double-stranded RNA adenine deaminase (EC 3.5.4.37)
